ModelSEED model template for archaea, version 6. Each reaction is followed by the functional roles that bring it into a model.

H2O + GTP => Formamidopyrimidine nucleoside triphosphate (rxn00302; conditional)
  requires: GTP cyclohydrolase I (EC 3.5.4.16) type 1 OR GTP cyclohydrolase I (EC 3.5.4.16) type 2
H2O + Formamidopyrimidine nucleoside triphosphate <=> Formate + H+ + 2,5-Diaminopyrimidine nucleoside triphosphate (rxn03419; conditional)
  requires: GTP cyclohydrolase I (EC 3.5.4.16) type 1 OR GTP cyclohydrolase I (EC 3.5.4.16) type 2
2,5-Diaminopyrimidine nucleoside triphosphate <=> 2,5-Diamino-6-(5'-triphosphoryl-3',4'-trihydroxy-2'-oxopentyl)- amino-4-oxopyrimidine (rxn03421; conditional)
  requires: GTP cyclohydrolase I (EC 3.5.4.16) type 1 OR GTP cyclohydrolase I (EC 3.5.4.16) type 2 OR Adenine deaminase (EC 3.5.4.2)
2,5-Diamino-6-(5'-triphosphoryl-3',4'-trihydroxy-2'-oxopentyl)- amino-4-oxopyrimidine => H2O + 7,8-Dihydroneopterin 3'-triphosphate (rxn03174; conditional)
  requires: GTP cyclohydrolase I (EC 3.5.4.16) type 1 OR GTP cyclohydrolase I (EC 3.5.4.16) type 2 OR GTP cyclohydrolase 1 type 2 homolog YbgI
7,8-Dihydroneopterin 3'-triphosphate <=> Triphosphate + 6-Pyruvoyltetrahydropterin (rxn02986; conditional)
  requires: 6-pyruvoyl tetrahydrobiopterin synthase (EC 4.2.3.12)
NADP + 6-Lactoyl-5,6,7,8-tetrahydropterin <=> NADPH + H+ + 6-Pyruvoyltetrahydropterin (rxn02985; conditional)
  requires: Sepiapterin reductase (EC 1.1.1.153)
L-Glutamine + Chorismate <=> L-Glutamate + ADC (rxn01257; conditional)
  requires: Para-aminobenzoate synthase, amidotransferase component (EC 2.6.1.85) AND Para-aminobenzoate synthase, aminase component (EC 2.6.1.85)
ATP + L-Glutamate + Tetrahydrofolate => ADP + Phosphate + H+ + THF-L-glutamate (rxn00689; conditional)
  requires: Alternative Folylglutamate Synthase OR Folylpolyglutamate synthase (EC 6.3.2.17)
NADH + H+ + Dihydrobiopterin <=> NAD + Tetrahydrobiopterin (rxn01313; conditional)
  requires: Dihydropteridine reductase (EC 1.5.1.34) OR 6,7-dihydropteridine reductase (EC 1.5.1.34)
NADPH + H+ + Dihydrobiopterin <=> NADP + Tetrahydrobiopterin (rxn01314; conditional)
  requires: Dihydropteridine reductase (EC 1.5.1.34) OR 6,7-dihydropteridine reductase (EC 1.5.1.34)
NADP + Tetrahydrobiopterin <=> NADPH + H+ + 6-Lactoyl-5,6,7,8-tetrahydropterin (rxn01324; conditional)
  requires: Sepiapterin reductase (EC 1.1.1.153)
NADP + H4MPT <=> NADPH + H+ + 7,8-Dihydromethanopterin (rxn02430; conditional)
  requires: dihydromethanopterin reductase [NAD(P)+] (EC 1.5.1.47)
2 NADP + Base Q <=> 2 NADPH + 3 H+ + 7-Cyano-7-deazaguanine (rxn07436; conditional)
  requires: NADPH-dependent 7-cyano-7-deazaguanine reductase (EC 1.7.1.13)
ATP + L-Glutamate + Dihydropteroate => ADP + Phosphate + H+ + Dihydrofolate (rxn01603; conditional)
  requires: Alternative Folylglutamate Synthase OR (Folylpolyglutamate synthase (EC 6.3.2.17) AND Dihydrofolate synthase (EC 6.3.2.12))
ABEE + 6-hydroxymethyl dihydropterin <=> H2O + Dihydropteroate (rxn02200; conditional)
  requires: Dihydropteroate synthase (EC 2.5.1.15) OR 2-amino-4-hydroxy-6-hydroxymethyldihydropteridine pyrophosphokinase (EC 2.7.6.3) OR Dihydropteroate synthase type-2 (EC 2.5.1.15)
ABEE + 2-Amino-4-hydroxy-6-hydroxymethyl-7-8-dihydropteridinediphosphate => PPi + H+ + Dihydropteroate (rxn02201; conditional)
  requires: Dihydropteroate synthase (EC 2.5.1.15) OR 2-amino-4-hydroxy-6-hydroxymethyldihydropteridine pyrophosphokinase (EC 2.7.6.3) OR Dihydropteroate synthase type-2 (EC 2.5.1.15)
ATP + 6-hydroxymethyl dihydropterin => AMP + H+ + 2-Amino-4-hydroxy-6-hydroxymethyl-7-8-dihydropteridinediphosphate (rxn02503; conditional)
  requires: 2-amino-4-hydroxy-6-hydroxymethyldihydropteridine pyrophosphokinase (EC 2.7.6.3) OR 2-amino-4-hydroxy-6- hydroxymethyldihydropteridine pyrophosphokinase
Dihydroneopterin <=> Glycolaldehyde + 6-hydroxymethyl dihydropterin (rxn02504; conditional)
  requires: Dihydroneopterin aldolase (EC 4.1.2.25) OR Putative dihydroneopterin aldolase protein (EC 4.1.2.25)
3 H2O + 7,8-Dihydroneopterin 3'-triphosphate => 3 Phosphate + 3 H+ + Dihydroneopterin (rxn03167; conditional)
  requires: Alkaline phosphatase (EC 3.1.3.1) OR Putative DHNTP pyrophosphatase OR putative alkaline phosphatase OR similar to alkaline phosphatase phoA( EC:3.1.3.1 ) OR Alkaline phosphatase D OR probable alkaline phosphatase D [Precursor]( EC:3.1.3.1 ) OR secreted alkaline phosphatase OR phosphodiesterase/alkaline phosphatase D OR putative secreted alkaline phosphatase OR alkaline phosphatase OR alkaline phosphatase, putative
H2O + Dihydroneopterin phosphate => Phosphate + Dihydroneopterin (rxn03168; conditional)
  requires: Dihydroneopterin triphosphate pyrophosphohydolase
H2O + 7,8-Dihydroneopterin 3'-triphosphate => PPi + 2 H+ + Dihydroneopterin phosphate (rxn03173; conditional)
  requires: Dihydroneopterin triphosphate pyrophosphohydolase OR Dihydroneopterin triphosphate pyrophosphohydolase type 2 OR Dihydroneopterin triphosphate pyrophosphohydrolase type 2
2 S-Adenosyl-L-methionine + 2,5-Diamino-6-(5'-triphosphoryl-3',4'-trihydroxy-2'-oxopentyl)- amino-4-oxopyrimidine <=> H2O + 2 S-Adenosyl-homocysteine + 2 H+ + 6-(3'-Triphosphoryl-1'-methylglyceryl)-7-methyl-7,8-dihydrobiopterin (rxn03471; gapfilling)
ADC => Pyruvate + H+ + ABEE (rxn03841; conditional)
  requires: Aminodeoxychorismate lyase (EC 4.1.3.38)
ATP + L-Glutamate + H4MPT => ADP + Phosphate + H+ + tetrahydrosarcinapterin (rxn10543; conditional)
H2O + 7,8-Dihydroneopterin 3'-triphosphate <=> H+ + Acetaldehyde + Triphosphate + 6-Carboxy-5,6,7,8-tetrahydropterin (rxn16806; conditional)
  requires: 6-carboxy-5,6,7,8-tetrahydropterin synthase (EC 4.1.2.50)
H+ + 6-Carboxy-5,6,7,8-tetrahydropterin => NH3 + 7-Carboxy-7-carbaguanine (rxn39964; conditional)
  requires: 7-carboxy-7-deazaguanine synthase (EC 4.3.99.3)
ATP + NH3 + 7-Carboxy-7-carbaguanine => H2O + ADP + Phosphate + H+ + 7-Cyano-7-deazaguanine (rxn16824; conditional)
  requires: 7-cyano-7-deazaguanine synthase (EC 6.3.4.20)

The pathway above is Folate biosynthesis.